Thermodynamics of the reactions of 2-deoxy-D-gluconate dehydrogenase (EC 1.1.1.125), NIST TECRDB

2-deoxy-D-gluconate(aq) + NAD(aq) = 2-deoxy-3-dehydro-D-gluconate(aq) + NADH(aq)
  Eichhorn M.M.; Cynkin M.A.; Biochemistry; 4 159 (1965). Method: spectrophotometry. Buffer: sodium glycinate (0.12 mol dm-3).
  - K' 0.0034, T 308.15 K, pH 9, rating C